Complex: Pyruvate dehydrogenase E1 heterotetramer
Organism: Mus musculus
Complex Portal accession: CPX-377
Also called: pyruvate dehydrogenase E1 complex; E1; PDHE1; pyruvate dehydrogenase (E1); E1p
Assembly: Heterotetramer

The pyruvate dehydrogenase complex catalyzes the overall conversion of pyruvate to acetyl-CoA and CO(2). Eukaryotic PDC is a highly organized multienzyme complex with the core structure formed by 60 subunits of dihydrolipoamide acetyltransferase (E2) and 12 monomers of dihydrolipoamide dehydrogenase-binding protein (E3BP) to which other components of the complex are bound: 20-30 heterotetramers (alpha2beta2) of pyruvate dehydrogenase (E1), 6-12 homodimers of dihydrolipoamide dehydrogenase (E3), 1-2 homo (or hetero) dimers of pyruvate dehydrogenase kinase and 2-3 heterodimers of phosphopyruvate dehydrogenase phosphatase. E1 catalyzes the first irreversible and rate-limiting step in the PDC catalyzed reactions, i.e. the thiamine pyrophosphate (TPP)-dependent decarboxylation of pyruvic acid with formation of 2-a-hydroxyethylidene-TPP and carbon dioxide and reductive acetylation of lipoyl moieties of E2. Heterotetrameric E1 has two active sites that interact with each other during catalysis, each using TPP and magnesium ion as cofactors and each formed on the interface between the alpha and beta subunits.

Properties: Molecular mass = 154 kDa

Gene Ontology: acetyl-CoA biosynthetic process from pyruvate (GO:0006086); pyruvate dehydrogenase (acetyl-transferring) activity (GO:0004739); pyruvate dehydrogenase complex (GO:0045254)

Components:
- magnesium(2+) (CHEBI:18420), 2 copies
- thiamine(1+) diphosphate(3-) (CHEBI:58937), 2 copies
- Pdha1 (Pyruvate dehydrogenase E1 component subunit alpha, somatic form, mitochondrial, UniProt P35486), 2 copies
- Pdhb (Pyruvate dehydrogenase E1 component subunit beta, mitochondrial, UniProt Q9D051), 2 copies

EC: 1.2.4.1
Evidence: biological system reconstruction evidence based on orthology evidence used in manual assertion (ECO:0005544)
References: PMID 11795479